Two TLR signaling pathways
Toll-Like Receptor Polymorphisms, Inflammatory and Infectious Diseases, Allergies, and Cancer. Andrei E. Medvedev. J Interferon Cytokine Res. 2013 Sep;33(9):467-484. PMC3760066, F2

Two TLR signaling pathways. LPS binds to coreceptors CD14 and MD2 that present it to TLR4, causing homodimerization and assembly of TIR domain-containing docking platforms that interact with sorting and signaling adapter proteins. TLR signals via Mal-MyD88 from the cell surface, leading to recruitment and activation of IRAK kinases and engagement of downstream adapters, kinases, and induction of proinflammatory cytokines and chemokines. After translocation to the endosomal compartment, TLR4 associates with TRAM and TRIF, engages TRAF-3, and activates TBK-1 and IKK-ɛ kinases, leading to phosphorylation, activation, and translocation of IRF3. By engaging RIP-1 and TRAF6, this pathway also leads to delayed activation of MAPKs and NF-κB. NF-κB and IRF-3 bind to consensus elements within the interferon (IFN)-β promoter, leading to expression of type I IFN and type I IFN-dependent genes.

Candidate Homo sapiens genes, from OCR of the figure and alias matching: CD14, MYD88, MAL, TRAF6, TBK1, IRF7, IRF3, IRAK4, IRAK1
